Caption: Contrapuntal Patterns of Gene Expression for Proteins Involved in the Conversion of Suc to Oil in Developing Arabidopsis Seeds.Only the major enzymes and transporters involved in the conversion of Suc to oil are shown. Microarray expression patterns for enzymes in the cytosol are shown with red lines, reactions in the plastid are shown with green lines, and membrane transporters are shown with blue lines. Gray arrows indicate reactions or transporters whose expression decreases during development; they are believed to carry less flux than the major pathway represented by brown arrows. The shift during development from starch biosynthesis and cytosolic metabolism of PEP to oil biosynthesis and plastid uptake and metabolism of PEP is reflected in the coordinated expression patterns of enzymes and transporters. Not shown are additional contributions to oil metabolism, such as dark and light reactions of photosynthesis, the oxidative pentose phosphate pathway, and others. AcCoa, acetyl-CoA; FAS, fatty acid synthesis; GPT, glc-6-P translocator; MalCoA, malonyl-CoA; Pyr, pyruvate; TAG, triacylglyceride; TP, triose phosphate; TPT, triose-P translocator.
Paper: Contrapuntal Networks of Gene Expression during Arabidopsis Seed Filling. Sari A. Ruuska, et al. Plant Cell. 2002 Jun;14(6):1191-1206. PMC150774, F6
Pathway figure: Suc to oil are shown
